MNXR114633: (2S,3R)-2-hydroxy-3-(indol-3-yl)butanoate:NAD+ oxidoreductase

Reaction: NADH + (R)-3-(indol-3-yl)-2-oxobutanoate + H(+) = (2S,3R)-2-hydroxy-3-(indol-3-yl)butanoate + NAD(+)
Mass and charge balanced.
EC numbers: 1.1.1.397 (beta-methylindole-3-pyruvate reductase)

The same reaction in each source database:
- KEGG R11336 ((2S,3R)-2-hydroxy-3-(indol-3-yl)butanoate:NAD+ oxidoreductase): (2S,3R)-2-Hydroxy-3-(indol-3-yl)butanoate + NAD+ <=> (R)-3-(Indol-3-yl)-2-oxobutyrate + NADH + H+
- MetaCyc RXN-17529: indolmycenate + NAD+ <= (R)-3-(indol-3-yl)-2-oxobutanoate + NADH + H+
- Rhea 10176: (2S,3R)-2-hydroxy-3-(indol-3-yl)butanoate + NAD(+) = (R)-3-(indol-3-yl)-2-oxobutanoate + NADH + H(+)
- ModelSEED rxn48401: NAD + (2S,3R)-2-hydroxy-3-(1H-indol-3-yl)butanoate = NADH + H+ + (S)-beta-Methylindolepyruvate
